Pathway figure: Schemes depicting hormonal axes involving insulin-producing cells (IPCs) in adult flies
Paper: Hormonal axes in Drosophila: regulation of hormone release and multiplicity of actions. Dick R. Nässel, et al. Cell Tissue Res. 2020;382(2):233-266. PMC7584566, F5
Automatic matches of the figure's words to Homo sapiens gene names (unchecked): APC, CLOCK, PDF

Caption: Schemes depicting hormonal axes involving insulin-producing cells (IPCs) in adult flies. Note that in this and the following figures with schematic circuits/axes, only one cell of each type is depicted for simplicity. a Adult DLP (LNC) pathway with sNPF and corazonin (CRZ) and regulation of glucose homeostasis, food search and stress responses via IPCs and AKH-producing cells (APCs). Asterisks indicate neurons/cells that are cell autonomously nutrient sensing. The DLPs in the LNC group produce CRZ and sNPF and supply axon terminations to IPCs and APCs. The DLP-derived sNPF regulates IPCs and APCs in corpora cardiaca (CC) and thereby affects glucose homeostasis and metabolic stress responses (Kapan et al. ; Oh et al. ), whereas CRZ is released into the circulation from the neurohemal area (NhA) associated with CC, the foregut and anterior aorta (Kubrak et al. ). CRZ acts on the fat body to regulate metabolic stress and homeostasis (Kubrak et al. ). sNPF activates IPCs to increase DILP release and inhibits the APCs to decrease AKH release and thereby affects carbohydrate homeostasis (Kapan et al. ; Oh et al. ). The signaling from IPCs to APCs in CC (dashed arrow) specifically in response to sNPF has not been demonstrated but DILPs do act on APCs, at least in larvae (Bader et al. ). AKH is also known to regulate the sensitivity of AKH receptor–expressing sweet-sensing gustatory neurons that mediate sweet taste (Bharucha et al. ; Jourjine et al. ). Note that it is not clear whether AKH acts on gustatory neuron processes within the SEZ or their cell body/dendrites in the periphery. Enteroendocrine cells (EECs) of the midgut release bursicon that indirectly inhibits APCs in CC resulting in decreased release of AKH and thus affect glucose homeostasis (Scopelliti et al. ). Another regulator of IPCs and APCs is allatostatin A (AstA) but the neuronal pathway mediating this has not been clearly shown (Hentze et al. ). Thus, it might be that instead of SEZ neurons, AstA is derived from gut EECs. The fat body may feed back to IPCs by means of DILP6 and other factors such as Upd2, adiponectin and CCHa2 (see Fig. , Ahmad et al. ; Nässel and Zandawala ). Finally, DILPs and AKH regulate octopamine (OA)-producing neurons (AKHRn) that express AKH and DILP receptors. These AKHRn in turn act on octopamine receptor–expressing neurons (OARn) to activate locomotion (Yu et al. ). Thus, AKH regulates sensitivity of taste neurons and activates locomotion to increase food search. AKH action also encompasses regulation of activity/rest, depending on time of day (Pauls et al. ). Ach, acetylcholine; EEC, enteroendocrine cell; b the IPCs are regulated by leucokinin (LK)-producing neurons, LHLK, in the lateral horn of the brain. The LHLKs, which are under influence of clock neurons (Cavey et al. ), also mediate starvation-dependent changes in sleep (Yurgel et al. ). The nutrient-sensing LHLKs are part of an LK system in the brain and ventral nerve cord that also regulates physiological processes such as diuresis, metabolism, and organismal activity (Zandawala et al. ). c Activation of IPCs blocks reproductive diapause (i.e., blocks ovarian arrest). The clock neurons, sLNv, use sNPF and PDF to activate the IPCs, which leads to inhibition of diapause, likely due to DILP-mediated activation of vitellogenesis in fat body and egg maturation in ovaries (Nagy et al. ). This probably also involves DILP stimulation of corpora allata (CA) and production of juvenile hormone (JH). Inputs to IPCs from another set of clock neurons (DN1s; not shown here) were shown in another study to regulate feeding rhythm and metabolism (Barber et al. )
